Category: Proteins encoded by multiple genes
Organism: Homo sapiens
Source: HGNC, mainclass

Members (62):
1.  CXorf49B, ARL17A, BOLA2, BPY2, CDY1, CDY2A, CGB8, CKMT1A, CSAG2, CT47A11, CTAG1B, CXorf49, DEFA1B, DEFB104A, DEFB105A, DEFB106B, DEFB107B, DEFB4A, DMRTC1, F8A3, FAM156A, GAGE12B, GOLGA8F, GOLGA8G, H2AB3, H2AC15, H2AC18, H2AC4, H2BC7, H3-3A, H3C11, H3C15, H4C4, HBA2, HSFX2, HSFY2, IFNA13, LGALS7B, MAGEA2B, MAGEA9B, MAGED4, NXF2B, OR2A1, OR4F3, PABPC1L2A, PLGLB1, PRH2, PRY, RBMY1F, RGPD6
2. SERF1A, SLX1B, SMN1, SPACA5B, SPANXA1, SSX2, SSX4, TP53TG3E, TRIM49D2, USP17L24, VCY1B, XAGE1B